3beta-hydroxy-4alpha-methyl-5alpha-cholest-7-ene-4beta-carboxylate (cpd45736) in ModelSEED biochemistry

formula C29H47O3, charge -1, mass 443.688; SMILES CC(C)CCC[C@@H](C)[C@H]1CC[C@H]2C3=CC[C@@H]4[C@](C)(CC[C@H](O)[C@]4(C)C(=O)[O-])[C@H]3CC[C@]12C; InChIKey UQFZKTIHSICSPG-HBQODBAGSA-M

MetaCyc CPD-21724

Formed in:
- 3 NADH + 3 O2 + 2 H+ + 4,4-Dimethyl-5alpha-cholest-7-en-3beta-ol => 4 H2O + 3 NAD + 3beta-hydroxy-4alpha-methyl-5alpha-cholest-7-ene-4beta-carboxylate (rxn58544)
- NADH + O2 + 3beta-hydroxy-4alpha-methyl-5alpha-cholest-7-ene-4beta-carbaldehyde => H2O + NAD + 3beta-hydroxy-4alpha-methyl-5alpha-cholest-7-ene-4beta-carboxylate (rxn59051)
Consumed in:
- NAD-P-OR-NOP + 3beta-hydroxy-4alpha-methyl-5alpha-cholest-7-ene-4beta-carboxylate <=> CO2 + 4alpha-Methyl-5alpha-cholest-7-en-3-one + NADH-P-OR-NOP (rxn59966)